Chorismate biosynthesis in Blastomyces gilchristii (strain SLH14081) (Blastomyces dermatitidis)

Class: Metabolic intermediate biosynthesis

Sub-pathway: chorismate from D-erythrose 4-phosphate and phosphoenolpyruvate
Step 2 of 7: Pentafunctional AROM polypeptide, gene BDBG_02999, UniProt C5JKE6, EC 4.2.3.4, 2.5.1.19, 2.7.1.71, 4.2.1.10, 1.1.1.25
  7-phospho-2-dehydro-3-deoxy-D-arabino-heptonate = 3-dehydroquinate + phosphate [RHEA:21968]
  3-dehydroquinate = 3-dehydroshikimate + H2O [RHEA:21096]
  shikimate + NADP(+) = 3-dehydroshikimate + NADPH + H(+) [RHEA:17737]
  shikimate + ATP = 3-phosphoshikimate + ADP + H(+) [RHEA:13121]
  3-phosphoshikimate + phosphoenolpyruvate = 5-O-(1-carboxyvinyl)-3-phosphoshikimate + phosphate [RHEA:21256]
  Cofactors: Zn(2+)
  Location: Cytoplasm
  Evidence for the pathway: by sequence model
Step 3 of 7: Pentafunctional AROM polypeptide, gene BDBG_02999, UniProt C5JKE6, EC 4.2.3.4, 2.5.1.19, 2.7.1.71, 4.2.1.10, 1.1.1.25
  7-phospho-2-dehydro-3-deoxy-D-arabino-heptonate = 3-dehydroquinate + phosphate [RHEA:21968]
  3-dehydroquinate = 3-dehydroshikimate + H2O [RHEA:21096]
  shikimate + NADP(+) = 3-dehydroshikimate + NADPH + H(+) [RHEA:17737]
  shikimate + ATP = 3-phosphoshikimate + ADP + H(+) [RHEA:13121]
  3-phosphoshikimate + phosphoenolpyruvate = 5-O-(1-carboxyvinyl)-3-phosphoshikimate + phosphate [RHEA:21256]
  Cofactors: Zn(2+)
  Location: Cytoplasm
  Function: The AROM polypeptide catalyzes 5 consecutive enzymatic reactions in prechorismate polyaromatic amino acid biosynthesis.
  Evidence for the pathway: by sequence model
Step 4 of 7: Pentafunctional AROM polypeptide, gene BDBG_02999, UniProt C5JKE6, EC 4.2.3.4, 2.5.1.19, 2.7.1.71, 4.2.1.10, 1.1.1.25
  7-phospho-2-dehydro-3-deoxy-D-arabino-heptonate = 3-dehydroquinate + phosphate [RHEA:21968]
  3-dehydroquinate = 3-dehydroshikimate + H2O [RHEA:21096]
  shikimate + NADP(+) = 3-dehydroshikimate + NADPH + H(+) [RHEA:17737]
  shikimate + ATP = 3-phosphoshikimate + ADP + H(+) [RHEA:13121]
  3-phosphoshikimate + phosphoenolpyruvate = 5-O-(1-carboxyvinyl)-3-phosphoshikimate + phosphate [RHEA:21256]
  Cofactors: Zn(2+)
  Location: Cytoplasm
  Function: The AROM polypeptide catalyzes 5 consecutive enzymatic reactions in prechorismate polyaromatic amino acid biosynthesis.
  Evidence for the pathway: by sequence model
Step 5 of 7: Pentafunctional AROM polypeptide, gene BDBG_02999, UniProt C5JKE6, EC 4.2.3.4, 2.5.1.19, 2.7.1.71, 4.2.1.10, 1.1.1.25
  7-phospho-2-dehydro-3-deoxy-D-arabino-heptonate = 3-dehydroquinate + phosphate [RHEA:21968]
  3-dehydroquinate = 3-dehydroshikimate + H2O [RHEA:21096]
  shikimate + NADP(+) = 3-dehydroshikimate + NADPH + H(+) [RHEA:17737]
  shikimate + ATP = 3-phosphoshikimate + ADP + H(+) [RHEA:13121]
  3-phosphoshikimate + phosphoenolpyruvate = 5-O-(1-carboxyvinyl)-3-phosphoshikimate + phosphate [RHEA:21256]
  Cofactors: Zn(2+)
  Location: Cytoplasm
  Evidence for the pathway: by sequence model
Step 6 of 7: Pentafunctional AROM polypeptide, gene BDBG_02999, UniProt C5JKE6, EC 4.2.3.4, 2.5.1.19, 2.7.1.71, 4.2.1.10, 1.1.1.25
  7-phospho-2-dehydro-3-deoxy-D-arabino-heptonate = 3-dehydroquinate + phosphate [RHEA:21968]
  3-dehydroquinate = 3-dehydroshikimate + H2O [RHEA:21096]
  shikimate + NADP(+) = 3-dehydroshikimate + NADPH + H(+) [RHEA:17737]
  shikimate + ATP = 3-phosphoshikimate + ADP + H(+) [RHEA:13121]
  3-phosphoshikimate + phosphoenolpyruvate = 5-O-(1-carboxyvinyl)-3-phosphoshikimate + phosphate [RHEA:21256]
  Cofactors: Zn(2+)
  Location: Cytoplasm
  Evidence for the pathway: by sequence model
